MNXR198268: 5-carboxymethyl-2-hydroxymuconic-semialdehyde dehydrogenase

Reaction: NADH (MNXM10) + (2E,4Z)-5-hydroxypenta-2,4-diene-1,2,5-tricarboxylate (MNXM1370847) + 4 H(+) (MNXM1) = 2-Hydroxy-5-carboxymethylmuconate semialdehyde (MNXM1364427) + NAD(+) (MNXM8) + H2O (WATER)
Mass and charge balanced.
Compounds:
- NADH (MNXM10; chebi:57945), C21H27N7O14P2, charge -2, SMILES NC(=O)C1=CN([C@@H]2O[C@H](COP(=O)([O-])OP(=O)([O-])OC[C@H]3O[C@@H](N4C=NC5=C4N=CN=C5N)[C@H](O)[C@@H]3O)[C@@H](O)[C@H]2O)C=CC1
- (2E,4Z)-5-hydroxypenta-2,4-diene-1,2,5-tricarboxylate (MNXM1370847; chebi:47961), C8H5O7, charge -3, SMILES O=C([O-])C/C(=C\C=C(/O)C(=O)[O-])C(=O)[O-]
- H(+) (MNXM1; mnx:PROTON), H, charge 1, SMILES [H+]
- 2-Hydroxy-5-carboxymethylmuconate semialdehyde (MNXM1364427; keggC:C04642), C8H8O6, charge 0, SMILES O=C/C(=C\C=C(\O)C(=O)O)CC(=O)O
- NAD(+) (MNXM8; chebi:57540), C21H26N7O14P2, charge -1, SMILES NC(=O)C1=CC=C[N+]([C@@H]2O[C@H](COP(=O)([O-])OP(=O)([O-])OC[C@H]3O[C@@H](N4C=NC5=C4N=CN=C5N)[C@H](O)[C@@H]3O)[C@@H](O)[C@H]2O)=C1
- H2O (WATER; mnx:WATER), H2O, charge 0, SMILES [H]O[H]
EC numbers: 1.2.1.60 (5-carboxymethyl-2-hydroxymuconic-semialdehyde dehydrogenase)

The same reaction in each source database:
- MetaCyc CHMS-DEHYDROGENASE-RXN: 2-hydroxy-5-carboxymethylmuconate semialdehyde + NAD+ + H2O => 2 H+ + 5-carboxymethyl-2-hydroxymuconate + NADH
